benz(a)anthracene
Drosophila melanogaster, Comparative Toxicogenomics Database, MeSH C030935

Interactions in context:
- [MEI-9 co-treated with MEI-41] affects the susceptibility to benz(a)anthracene (PMID 7694108)
